Variant: MYH2 mutation
KEGG variant 4620v1, Homo sapiens
Type: Loss of function
Gene: MYH2  myosin-2

## Variations
mutations; OmimVar: 160740

## Networks
Cytoskeleton in muscle cells (nt06539)

## Diseases
Congenital myopathy (H01810)

## References
Telese R et al. MYH2 myopathy, a new case expands the clinical and pathological spectrum of the recessive form. Mol Genet Genomic Med 8:e1320 (2020) PMID:32578970
Hedberg-Oldfors C et al. Dominantly inherited myosin IIa myopathy caused by aberrant splicing of MYH2. BMC Neurol 22:428 (2022) PMID:36380287
